Organisms with evidence: Glycine max, Glycyrrhiza echinata
Source: MetaCyc
The source copy stores no step order; order and directions below are inferred from shared metabolites.

Reaction steps:
1. 2,4',7-trihydroxyisoflavanone => daidzein + H2O (EC 4.2.1.105)
   enzyme: 2-hydroxyisoflavanone dehydratase, gene not recorded
   enzyme: 2,7,4-trihydroxyisoflavanone hydro-lyase (daidzein-forming), gene not recorded (protein 2-hydroxyisoflavanone dehydratase); inhibited by p-chloromercuriphenylsulfonate, (R,R)-2,3-butanediol
   enzyme: 2,7,4-trihydroxyisoflavanone hydro-lyase (daidzein-forming) [Glycine max], encoded by HIDH
2. daidzein + a reduced [NADPH-hemoprotein reductase] + oxygen => 2'-hydroxydaidzein + an oxidized [NADPH-hemoprotein reductase] + H2O (EC 1.14.14.90)
   enzyme: daidzein,NADPH:oxygen oxidoreductase (2-hydroxylating), gene not recorded (protein isoflavone-2'-hydroxylase)
   enzyme: daidzein 2'-hydroxylase, gene not recorded (protein isoflavone 2'-hydroxylase)
   enzyme: daidzein 2'-hydroxylase [Glycyrrhiza echinata], encoded by CYP81E1
3. 2'-hydroxydaidzein + NADPH + H+ => (3R)-2'-hydroxydihydrodaidzein + NADP+ (EC 1.3.1.51)
   enzyme: 2-hydroxydaidzein reductase, gene not recorded (protein isoflavone reductase)
   enzyme: 2-hydroxydaidzein reductase [Glycine max], encoded by IFR; located in cytoplasm
4. (3R)-2'-hydroxydihydrodaidzein + NADPH + H+ => (3R,4R)-7,2',4'-trihydroxyisoflavanol + NADP+ (EC 1.1.1.348)
   enzyme: 2'-hydroxydihydrodaidzein reductase, gene not recorded; inhibited by NADP+ (competitive)
5. (3R,4R)-7,2',4'-trihydroxyisoflavanol => (6aR,11aR)-3,9-dihydroxypterocarpan + H2O (EC 4.2.1.139)
   enzyme: (6aR,11aR)-3,9-dihydroxypterocarpan synthase, gene not recorded
   enzyme: (6aR,11aR)-3,9-dihydroxypterocarpan synthase [Glycyrrhiza echinata], encoded by PTS1
   enzyme: (6aR,11aR)-3,9-dihydroxypterocarpan synthase [Glycine max], encoded by PTS1
6. (6aR,11aR)-3,9-dihydroxypterocarpan + a reduced [NADPH-hemoprotein reductase] + oxygen => (-)-glycinol + an oxidized [NADPH-hemoprotein reductase] + H2O (EC 1.14.14.93)
   enzyme: 3,9-dihydroxypterocarpan 6a-monooxygenase, gene not recorded
   enzyme: 3,9-dihydroxypterocarpan 6a-monooxygenase [Glycine max], encoded by CYP93A1
7. prenyl diphosphate + (-)-glycinol => diphosphate + (6αS,11αS)-4-dimethylallyl-3,6α,9-trihydroxypterocarpan (EC 2.5.1.36)
   enzyme: trihydroxypterocarpan dimethylallyltransferase, gene not recorded; inhibited by isopentenyl diphosphate (competitive)
8. (6αS,11αS)-4-dimethylallyl-3,6α,9-trihydroxypterocarpan + a reduced [NADPH-hemoprotein reductase] + oxygen => glyceollin I + an oxidized [NADPH-hemoprotein reductase] + 2 H2O (EC 1.14.14.135)
   enzyme: glyceollin synthase, gene not recorded; inhibited by NADP+ (competitive), thiocyanate, glyceollin I, ketoconazole
9. prenyl diphosphate + (-)-glycinol => diphosphate + (6αS,11αS)-2-dimethylallyl-3,6α,9-trihydroxypterocarpan (EC 2.5.1.36)
   enzyme: trihydroxypterocarpan dimethylallyltransferase, gene not recorded; inhibited by isopentenyl diphosphate (competitive)
   follows step 6
10. (6αS,11αS)-2-dimethylallyl-3,6α,9-trihydroxypterocarpan + a reduced [NADPH-hemoprotein reductase] + oxygen => glyceollin II + an oxidized [NADPH-hemoprotein reductase] + 2 H2O (EC 1.14.14.135)
   enzyme: glyceollin synthase, gene not recorded; inhibited by thiocyanate, glyceollin I, NADP+ (competitive), ketoconazole
11. (6αS,11αS)-2-dimethylallyl-3,6α,9-trihydroxypterocarpan + a reduced [NADPH-hemoprotein reductase] + oxygen => glyceollin III + an oxidized [NADPH-hemoprotein reductase] + 2 H2O (EC 1.14.14.135)
   enzyme: glyceollin synthase, gene not recorded; inhibited by NADP+ (competitive), thiocyanate, glyceollin I, ketoconazole
   follows step 9
12. (6aR,11aR)-3,9-dihydroxypterocarpan + prenyl diphosphate => (-)-phaseollidin + diphosphate
   enzyme: dimethylallylpyrophosphate: 3,9-dihydroxypterocarpan 10-dimethylallyl transferase, gene not recorded; inhibited by (-)-phaseollidin (competitive), (-)-phaseollin (competitive)
   follows step 5
13. H+ + (-)-phaseollidin + NADPH + oxygen => (-)-phaseollin + NADP+ + 2 H2O
   no enzyme is linked to this step in the database

Genes (5): HIDH, CYP81E1, IFR, PTS1, CYP93A1

This is the pathway superpathway of pterocarpan biosynthesis (via daidzein)

Identifier: PWY-2055
Pathway class: Isoflavonoid Biosynthesis
Sub-pathways: phaseollin biosynthesis; (-)-glycinol biosynthesis; glyceollin biosynthesis
Linked pathways: formononetin -> superpathway of pterocarpan biosynthesis (via formononetin); 2,4',7-trihydroxyisoflavanone -> isoflavonoid biosynthesis I
Expected taxonomic range: Fabaceae
Expected taxonomic range: Fabaceae
